Ubiquinone biosynthesis in Arthroderma otae (strain ATCC MYA-4605 / CBS 113480) (Microsporum canis)

Class: Cofactor biosynthesis

Member: Ubiquinone biosynthesis protein COQ4, mitochondrial, gene COQ4, UniProt C5FZH5, EC 4.1.1.130
  a 4-hydroxy-3-methoxy-5-(all-trans-polyprenyl)benzoate + H(+) = a 2-methoxy-6-(all-trans-polyprenyl)phenol + CO2 [RHEA:81179]
  Cofactors: Zn(2+)
  Location: Mitochondrion inner membrane; Peripheral membrane protein; Matrix side
  Evidence for the pathway: by sequence model
